Amyloid-beta protein 42 oligomeric complex
Organism: Homo sapiens
Complex Portal accession: CPX-1134
Also called: pre-fibrillar amyloid-beta oligomer; prefibrillar amyloid-beta oligomer; Type 2 amyloid-beta oligomer; fibrillar amyloid-beta oligomer; Annular protofibril complex; Amyloid-beta fibrils; beta-amyloid protein 42 heterooligomer; beta-amyloid protein 42 complex; beta-amyloid-42 complex; beta amyloid protein 42 complex; amyloid-beta-42 complex; amyloid beta protein 42 complex; amyloid-beta protein 42 heterooligomer; amyloid-beta-42 heterooligomer; amyloid beta protein 42 heterooligomer; beta-amyloid-42 heterooligomer; beta amyloid protein 42 heterooligomer; Abeta protein 42 complex; Type 1 amyloid-beta oligomer; ADDL complex
Assembly: Heterooligomer

Protein complex involved in modulation of signaling and synaptic function in the brain, predominantly in the cerebral cortex and hippocampus. This oligomer of protein 42 only has positive neurogenetic effects by activating synaptic protein kinases. May have a role in depressing synaptic activity thus preventing excitotoxicity. Influences synaptic plasticity through various receptors, including NMDAR, mGluR and alpha7 nicotinic acetylcholine receptors (CPX-236). Mediates dendritic spine loss leading to decreased synapse density, inhibition of long-term potentiation (LTP), enhancement of long-term depression (LTD), excessive calcium influx, mitochondrial impairment, endoplasmic reticulum stress and activation of apoptotic processes. May bind plasma membrane lipids affecting their stability and leading to cytotoxicity. May affect metal ion homeostasis by chelating synaptic copper, zinc or iron ions. Mostly found in the extracellular space with a small proportion occurring as membrane-bound species. Dimers (CPX-1062) and oligomers of soluble amyloid-beta peptides are the main pathogenic species linked to Alzheimer's disease. Cellular prion protein (PrPC/PRNP, P04156) binds amyloid-beta oligomers mediating their synaptic dysfunction. Insoluble fibrils and plaques form during the latter stages of the disease. Chaperones, such as alphaB-crystallins or clusterin (P10909), bind to misfolded oligomeric species and form long-lived complexes, thereby preventing both their further growth into fibrils and their dissociation into synaptotoxic dimers. Amyloid-beta peptide may act as transcription factor for its own precursor protein APP and its cleavage enzyme BACE1 (P56817) initiating a positive feedback mechanism that ultimately leads to amyloidogenesis and Alzheimer's disease.

Properties: Many forms of amyloid-beta oligomers exist in a dynamic equilibrium: from low-n amyloid-beta oligomer complexes such as dimers and trimers to high-n amyloid-beta oligomer complexes, such as pre-fibrilar and fibrilar oligomers to inactive fibrils. Pre-fibrilar oligomers form random coils and beta-turns and fibrils and oligomeric fibrils form anti-parallel beta-sheets. The oligomers are inherently thermodynamically more stable than the dimers.

Gene Ontology: regulation of MAPK cascade (GO:0043408); metal ion binding (GO:0046872); amyloid-beta complex (GO:0106003); extracellular space (GO:0005615); plasma membrane (GO:0005886); negative regulation of dendritic spine maintenance (GO:1902951); positive regulation of long term synaptic depression (GO:1900454); negative regulation of long-term synaptic potentiation (GO:1900272); positive regulation of neuron differentiation (GO:0045666)

Components:
1. APP processed chain (Amyloid-beta precursor protein, UniProt P05067-PRO_0000000092)

Disease: Alzheimers disease [MONDO:0004975]: a progressive, neurodegenerative disease characterized by loss of function and death of nerve cells in several areas of the brain leading to loss of cognitive function such as memory and language, starting in late middle age or in old age. Marked histologically by the degeneration of brain neurons especially in the cerebral cortex and by the presence of neurofibrillary tangles and plaques containing beta-amyloid.
PDB structures: 2mgt, 2y3k
Evidence: biological system reconstruction evidence based on paralogy evidence used in manual assertion (ECO:0005546)
References: PMID 23106396, PMID 26719327, PMID 26898943, PMID 18568035, PMID 28197076, PMID 21593310, PMID 22820466, PMID 19242475, PMID 18216187, PMID 15190117